RHEA:26401: all-trans-10'-apo-beta-carotenal 13,14-cleaving dioxygenase

Enzyme classification: EC 1.13.11.70, all-trans-10'-apo-beta-carotenal 13,14-cleaving dioxygenase
Equation: all-trans-10'-apo-beta-carotenal + O2 = (2E,4E,6E)-4-methylocta-2,4,6-trienedial + 13-apo-beta-carotenone
Left side:
- all-trans-10'-apo-beta-carotenal [10'-apo-β-carotenal]: CHEBI:53153; formula C27H36O, charge 0; SMILES CC1=C(/C=C/C(C)=C/C=C/C(C)=C/C=C/C=C(C)/C=C/C=O)C(C)(C)CCC1
- O2 [dioxygen]: CHEBI:15379; formula O2, charge 0; SMILES O=O
Right side:
- (2E,4E,6E)-4-methylocta-2,4,6-trienedial [4-methylocta-2,4,6-trienedial]: CHEBI:53176; formula C9H10O2, charge 0; SMILES CC(/C=C/C=O)=C\C=C\C=O
- 13-apo-beta-carotenone [13-apo-β-carotenone]: CHEBI:53175; formula C18H26O, charge 0; SMILES CC(=O)/C=C/C=C(C)/C=C/C1=C(C)CCCC1(C)C
Reaction SMILES (left to right): [H]C(=O)/C=C/C(C)=C/C=C/C=C(C)/C=C/C=C(C)/C=C/C1=C(C)CCCC1(C)C.O=O>>[H]C(=O)/C=C/C=C(C)/C=C/C([H])=O.CC(=O)/C=C/C=C(C)/C=C/C1=C(C)CCCC1(C)C
Status: approved, chemically balanced.
Gene Ontology function: GO:0102251 all-trans-beta-apo-10'-carotenal cleavage oxygenase activity
Cross-references: MetaCyc RXN-12393; KEGG R10560

Enzymes curated in Swiss-Prot (2 proteins, 2 organisms):
- Arabidopsis thaliana (Mouse-ear cress): CCD8, Carotenoid cleavage dioxygenase 8, chloroplastic (Q8VY26; experimental; PMID:21243360)
- Oryza sativa subsp. japonica (Rice): CCD8B, Carotenoid cleavage dioxygenase 8 homolog B, chloroplastic (Q8LIY8; experimental; PMID:18637791)

Literature: PMID:18637791, PMID:22422982, PMID:15342640
